Recon3D flux-consistent model: Fatty acid oxidation (part 5 of 8)
Organism: Homo sapiens
961 reactions and 90 genes.

476. Fatty Acid Beta Oxidation (C10:1->C8:0), Peroxisomal (FAOXC101C8x)
   Nicotinamide Adenine Dinucleotide + Coenzyme A + Water + Trans-Dec-2-Enoyl Coenzyme A → Proton + Nicotinamide Adenine Dinucleotide - Reduced + Acetyl Coenzyme A + Octanoyl Coenzyme A (N-C8:0 Coenzyme A)  (peroxisome)
   Genes: EHHADH and HSD17B4 and ACAA1
   Evidence: PMID 20558530
   Note: peroxisomal beta oxidation reaction.

477. 2, 4-Dienoyl Coenzyme A Reductase (NADPH) (HMR_3322), EC 1.3.1.34
   Proton + Nicotinamide Adenine Dinucleotide - Reduced + 2,4-Decadienoyl Coenzyme A → Nicotinamide Adenine Dinucleotide + 3-Decenoyl Coenzyme A  (peroxisome)
   Genes: DECR1 or DECR2
   Evidence: PMID 7775433, 11356164

478. Fatty Acid Beta Oxidation (C10:1->C10:2), Peroxisomal (FAOXC101C102x)
   Oxygen + 4-Decenoyl Coenzyme A → Hydrogen Peroxide + 2,4-Decadienoyl Coenzyme A  (peroxisome)
   Genes: ACOX1
   Evidence: PMID 18536048, 17458872
   Note: peroxisomal acyl coA oxidase reaction.

479. Acyl Coenzyme A Oxidase (HMR_3321), EC 1.3.3.6
   4-Decenoyl Coenzyme A → 2 Proton + 2,4-Decadienoyl Coenzyme A  (peroxisome)
   Genes: ACOX3 or ACOX1
   Evidence: PMID 8973539, 10407780, 11356167

480. Beta Oxidation of Long Chain Fatty Acid (FAOXC2452253x), EC 4.2.1.74
   Nicotinamide Adenine Dinucleotide + Coenzyme A + Oxygen + Water + (9Z,12Z,15Z,18Z,21Z)-Tetracosapentaenoyl Coenzyme A → Proton + Nicotinamide Adenine Dinucleotide - Reduced + Acetyl Coenzyme A + Hydrogen Peroxide + Docosa-7,10,13,16,19-All-Cis-Pentaenoyl Coenzyme A  (peroxisome)
   Genes: (HSD17B4 and ACAA1 and ACOX1) or (ACAA1 and ACOX1 and EHHADH) or (ACOX1 and ACAA1 and EHHADH) or (ACOX1 and HSD17B4 and ACAA1)
   Note: - in peroxisome, no fad, 1ste set of beta-ox is by acyl-coa oxidase (passes electrons directly to o2 -> h2o2) confusing name, sorry - accounting for omega3 vs omega6 FA peroxisomal (very long chain FA) c24:5,n-3 -> c22:5, n-3 4 step FAO lumped also includes EC 1.1.1.35, 1.1.1.211, 1.3.3.6, 4.2.1.17, 4.2.1.74 NJ

481. Beta Oxidation of Long Chain Fatty Acid (FAOXC2452256x), EC 4.2.1.74
   Nicotinamide Adenine Dinucleotide + Coenzyme A + Oxygen + Water + Tetracosa-6,9,12,15,18-All-Cis-Pentaenoyl Coenzyme A → Proton + Nicotinamide Adenine Dinucleotide - Reduced + Acetyl Coenzyme A + Hydrogen Peroxide + (4Z,7Z,10Z,13Z,16Z)-Docosapentaenoyl Coenzyme A  (peroxisome)
   Genes: (HSD17B4 and ACAA1 and ACOX1) or (ACOX1 and HSD17B4 and ACAA1) or (ACAA1 and ACOX1 and EHHADH) or (ACOX1 and ACAA1 and EHHADH)
   Note: peroxisomal (very long chain FA) - - in peroxisome, no fad, 1ste set of beta-ox is by acyl-coa oxidase (passes electrons directly to o2 -> h2o2) c24:5,n-6 -> c22:5, n-6 4 step FAO lumped also includes EC 1.1.1.35, 1.1.1.211, 1.3.3.6, 4.2.1.17, 4.2.1.74 NJ

482. Beta Oxidation of Long Chain Fatty Acid (FAOXC2251836x), EC 4.2.1.74
   2 Nicotinamide Adenine Dinucleotide + 2 Coenzyme A + 2 Water + (4Z,7Z,10Z,13Z,16Z)-Docosapentaenoyl Coenzyme A → 2 Proton + 2 Nicotinamide Adenine Dinucleotide - Reduced + 2 Acetyl Coenzyme A + Gamma-Linolenoyl Coenzyme A  (peroxisome)
   Genes: (HSD17B4 and ACAA1 and ACOX1) or (ACOX1 and ACAA1 and EHHADH) or (ACOX1 and HSD17B4 and ACAA1) or (ACAA1 and ACOX1 and EHHADH)
   Note: _2 rounds of beta-ox, plus a loss of 2 degrees of desatuartion, so no fad is oxidized - in peroxisome, no fad, 1ste set of beta-ox is by acyl-coa oxidase (passes electrons directly to o2 -> h2o2) peroxisomal (very long chain FA) c22:5,n-6 -> c18:3, n-6 - final '6' in abbreviation indicates omega6 FA 4 step FAO lumped for 2 rounds  also includes EC 1.1.1.35, 1.1.1.211, 1.3.3.6, 4.2.1.17, 4.2.1.74 NJ

483. Beta Oxidation of Long Chain Fatty Acid (FAOXC2252053x), EC 4.2.1.74
   Nicotinamide Adenine Dinucleotide + Coenzyme A + Oxygen + Water + (4Z,7Z,10Z,13Z,16Z)-Docosapentaenoyl Coenzyme A → Proton + Nicotinamide Adenine Dinucleotide - Reduced + Acetyl Coenzyme A + Hydrogen Peroxide + Eicosa-5,8,11,14,17-All-Cis-Pentaenoyl Coenzyme A  (peroxisome)
   Genes: (ACOX1 and HSD17B4 and ACAA1) or (ACAA1 and ACOX1 and EHHADH) or (ACOX1 and ACAA1 and EHHADH) or (HSD17B4 and ACAA1 and ACOX1)
   Note: _1 round beta ox - in peroxisome, no fad, 1ste set of beta-ox is by acyl-coa oxidase (passes electrons directly to o2 -> h2o2) peroxisomal (very long chain FA) c22:5,n-3 -> c20:5, n-3 - final '3' in abbreviation indicates omega3 FA 4 step FAO lumped for 2 rounds  also includes EC 1.1.1.35, 1.1.1.211, 1.3.3.6, 4.2.1.17, 4.2.1.74 NJ

484. Beta Oxidation of Long Chain Fatty Acid (FAOXC2051843x), EC 4.2.1.74
   Nicotinamide Adenine Dinucleotide + Coenzyme A + Water + Eicosa-5,8,11,14,17-All-Cis-Pentaenoyl Coenzyme A → Proton + Nicotinamide Adenine Dinucleotide - Reduced + Acetyl Coenzyme A + Stearidonoyl Coenzyme A  (peroxisome)
   Genes: (ACAA1 and ACOX1 and EHHADH) or (ACOX1 and HSD17B4 and ACAA1) or (ACOX1 and ACAA1 and EHHADH) or (HSD17B4 and ACAA1 and ACOX1)
   Note: _1 round beta ox, 1 degree loss of sat -> no fad oxidation - in peroxisome, no fad, 1ste set of beta-ox is by acyl-coa oxidase (passes electrons directly to o2 -> h2o2) peroxisomal (very long chain FA) c20:5,n-3 -> c18:4, n-3 - final '3' in abbreviation indicates omega3 FA 4 step FAO lumped for 2 rounds  also includes EC 1.1.1.35, 1.1.1.211, 1.3.3.6, 4.2.1.17, 4.2.1.74 NJ

485. Beta Oxidation of Long Chain Fatty Acid (FAOXC18480x), EC 4.2.1.74
   5 Nicotinamide Adenine Dinucleotide + 5 Coenzyme A + Oxygen + 5 Water + Stearidonoyl Coenzyme A → 5 Proton + 5 Nicotinamide Adenine Dinucleotide - Reduced + 5 Acetyl Coenzyme A + Octanoyl Coenzyme A (N-C8:0 Coenzyme A) + Hydrogen Peroxide  (peroxisome)
   Genes: (ACOX1 and HSD17B4 and ACAA1) or (ACAA1 and ACOX1 and EHHADH) or (ACOX1 and ACAA1 and EHHADH) or (HSD17B4 and ACAA1 and ACOX1)
   Note: _5 rounds of beta ox, 4 degrees loss of saturation -> only 1 fad oxidized to fadh2 - in peroxisome, no fad, 1ste set of beta-ox is by acyl-coa oxidase (passes electrons directly to o2 -> h2o2) peroxisomal (very long chain FA) c18:4,n-6 -> c8:0, 4 step FAO lumped for 2 rounds  also includes EC 1.1.1.35, 1.1.1.211, 1.3.3.6, 4.2.1.17, 4.2.1.74 NJ

486. Fatty Acid Beta Oxidation (C18:4->C16:4), Peroxisomal (FAOXC184C164x)
   Nicotinamide Adenine Dinucleotide + Coenzyme A + Oxygen + Water + Stearidonoyl Coenzyme A → Proton + Nicotinamide Adenine Dinucleotide - Reduced + Acetyl Coenzyme A + Hydrogen Peroxide + 4,7,10,13-Hexadecatetraenoyl Coenzyme A  (peroxisome)
   Genes: ACOX1 and EHHADH and HSD17B4 and ACAA1
   Evidence: PMID 20558530
   Note: peroxisoaml beta oxidation

487. Fatty Acid Beta Oxidation (C16:4->C16:5), Peroxisomal (FAOXC164C165x)
   Oxygen + 4,7,10,13-Hexadecatetraenoyl Coenzyme A → Hydrogen Peroxide + 2,4,7,10,13-Hexadecapentaenoyl Coenzyme A  (peroxisome)
   Genes: ACOX1
   Evidence: PMID 18536048, 17458872
   Note: peroxisomal acyl coA oxidase reaction.

488. Fatty Acid Beta Oxidation (C16:5->C16:4), Peroxisomal (FAOXC165C164x)
   Proton + Nicotinamide Adenine Dinucleotide Phosphate - Reduced + 2,4,7,10,13-Hexadecapentaenoyl Coenzyme A → Nicotinamide Adenine Dinucleotide Phosphate + 3,7,10,13-Hexadecatetraenoyl Coenzyme A  (peroxisome)
   Genes: DECR2
   Evidence: PMID 11514237
   Note: delta-2,4-dienoyl coA reductase reaction

489. Isomerization (C16:4), Peroxisomal (FAOXC164x)
   3,7,10,13-Hexadecatetraenoyl Coenzyme A → 2,7,10,13-Hexadecatetraenoyl Coenzyme A  (peroxisome)
   Genes: EHHADH or ECI2
   Evidence: PMID 2303409, 10419495
   Note: delta3-cis- delta2-trans isomerase

490. Fatty Acid Beta Oxidation (C16:4->C14:3), Peroxisomal (FAOXC164C143x)
   Nicotinamide Adenine Dinucleotide + Coenzyme A + Water + 2,7,10,13-Hexadecatetraenoyl Coenzyme A → Proton + Nicotinamide Adenine Dinucleotide - Reduced + Acetyl Coenzyme A + 5,8,11-Tetradecatrienoyl Coenzyme A  (peroxisome)
   Genes: EHHADH and HSD17B4 and ACAA1
   Evidence: PMID 7876265, 20558530
   Note: beta oxidation

491. Fatty Acid Beta Oxidation (C14:3->C12:3), Peroxisomal (FAOXC143C123x)
   Nicotinamide Adenine Dinucleotide + Coenzyme A + Oxygen + Water + 5,8,11-Tetradecatrienoyl Coenzyme A → Proton + Nicotinamide Adenine Dinucleotide - Reduced + Acetyl Coenzyme A + Hydrogen Peroxide + 3,6,9-Dodecatrienoyl Coenzyme A  (peroxisome)
   Genes: ACOX1 and EHHADH and HSD17B4 and ACAA1
   Evidence: PMID 20558530
   Note: peroxisomal beta oxidation reaction.

492. Isomerization (C12:3), Peroxisomal (FAOXC123x)
   3,6,9-Dodecatrienoyl Coenzyme A → 2,6,9-Dodecatrienoyl Coenzyme A  (peroxisome)
   Genes: EHHADH or ECI2
   Evidence: PMID 2303409, 10419495
   Note: delta-3-cis-delta2-trans isomerase

493. Fatty Acid Beta Oxidation (C12:3->C10:2), Peroxisomal (FAOXC123C102x)
   Nicotinamide Adenine Dinucleotide + Coenzyme A + Water + 2,6,9-Dodecatrienoyl Coenzyme A → Proton + Nicotinamide Adenine Dinucleotide - Reduced + Acetyl Coenzyme A + 4,7-Decadienoyl Coenzyme A  (peroxisome)
   Genes: EHHADH and HSD17B4 and ACAA1
   Evidence: PMID 20558530, 20064629
   Note: beta oxidation

494. Fatty Acid Beta Oxidation (C10:2->C10:3), Peroxisomal (FAOXC102C103x)
   Oxygen + 4,7-Decadienoyl Coenzyme A → Hydrogen Peroxide + 2,4,7-Decatrienoyl Coenzyme A  (peroxisome)
   Genes: ACOX1
   Evidence: PMID 18536048, 17458872
   Note: peroxisomal acyl coA oxidase reaction.

495. Fatty Acid Beta Oxidation (C10:3->C10:2), Peroxisomal (FAOXC103C102x)
   Proton + Nicotinamide Adenine Dinucleotide Phosphate - Reduced + 2,4,7-Decatrienoyl Coenzyme A → Nicotinamide Adenine Dinucleotide Phosphate + 3,7-Decadienoyl Coenzyme A  (peroxisome)
   Genes: DECR2
   Evidence: PMID 11514237
   Note: 2,4-dienoyl coA reductase

496. Isomerization (C10:2), Peroxisomal (FAOXC102x)
   3,7-Decadienoyl Coenzyme A → 2,7-Decadienoyl Coenzyme A  (peroxisome)
   Genes: EHHADH or ECI2
   Evidence: PMID 2303409, 10419495
   Note: delta3-cis->delta 2-trans isomerase

497. Fatty Acid Beta Oxidation (C10:2->C8:1), Peroxisomal (FAOXC102C81x)
   Nicotinamide Adenine Dinucleotide + Coenzyme A + Water + 2,7-Decadienoyl Coenzyme A → Proton + Nicotinamide Adenine Dinucleotide - Reduced + Acetyl Coenzyme A + 5-Octenoyl Coenzyme A  (peroxisome)
   Genes: EHHADH and HSD17B4 and ACAA1
   Evidence: PMID 20558530
   Note: peroxisomal beta oxidation reaction.

498. Fatty Acid Beta Oxidation (C8:1->C6:1), Peroxisomal (FAOXC81C61x)
   Nicotinamide Adenine Dinucleotide + Coenzyme A + Oxygen + Water + 5-Octenoyl Coenzyme A → Proton + Nicotinamide Adenine Dinucleotide - Reduced + Acetyl Coenzyme A + Hydrogen Peroxide + 3-Hexenoyl Coenzyme A  (peroxisome)
   Genes: ACOX1 and EHHADH and HSD17B4 and ACAA1
   Evidence: PMID 20558530
   Note: peroxisomal beta oxidation reaction.

499. Isomerization (C6:1), Peroxisomal (FAOXC61x)
   3-Hexenoyl Coenzyme A → Trans-Hex-2-Enoyl Coenzyme A  (peroxisome)
   Genes: EHHADH or ECI2
   Evidence: PMID 2303409, 10419495
   Note: delta3-cis->delta 2-trans isomerase

500. Fatty Acid Beta Oxidation (C22:5->C22:6), Peroxisomal (FAOXC225C226x)
   Oxygen + (4Z,7Z,10Z,13Z,16Z)-Docosapentaenoyl Coenzyme A → Hydrogen Peroxide + 2,4,7,10,13,16-Docosahexenoyl Coenzyme A  (peroxisome)
   Genes: ACOX1
   Evidence: PMID 18536048, 17458872
   Note: peroxisomal acyl coA oxidase reaction.

501. Fatty Acid Beta Oxidation (C22:6->C22:5), Peroxisomal (FAOXC226C225x)
   Proton + Nicotinamide Adenine Dinucleotide Phosphate - Reduced + 2,4,7,10,13,16-Docosahexenoyl Coenzyme A → Nicotinamide Adenine Dinucleotide Phosphate + 3,7,10,13,16-Docosapentenoyl Coenzyme A  (peroxisome)
   Genes: DECR2
   Evidence: PMID 11514237
   Note: 2,4-dienoyl coA reductase

502. Isomerization (C22:5), Peroxisomal (FAOXC225x)
   3,7,10,13,16-Docosapentenoyl Coenzyme A → 2,7,10,13,16-Docosapentenoyl Coenzyme A  (peroxisome)
   Genes: EHHADH or ECI2
   Evidence: PMID 2303409, 10419495
   Note: delta3-cis->delta 2-trans isomerase

503. Fatty Acid Beta Oxidation (C22:5->C20:4), Peroxisomal (FAOXC225C204x)
   Nicotinamide Adenine Dinucleotide + Coenzyme A + Water + 2,7,10,13,16-Docosapentenoyl Coenzyme A → Proton + Nicotinamide Adenine Dinucleotide - Reduced + Acetyl Coenzyme A + 5,8,11,14-Eicosatetraenoyl Coenzyme A  (peroxisome)
   Genes: EHHADH and HSD17B4 and ACAA1
   Evidence: PMID 20064629
   Note: peroxisomal beta oxidation

504. Fatty Acid Beta Oxidation (C20:4->C20:5), Peroxisomal (FAOXC204C205x)
   Oxygen + 5,8,11,14-Eicosatetraenoyl Coenzyme A → Hydrogen Peroxide + 2,5,8,11,14-Eicosapentaenoyl Coenzyme A  (peroxisome)
   Genes: ACOX1
   Evidence: PMID 18536048, 17458872
   Note: peroxisomal acyl coA oxidase reaction.

505. Fatty Acid Beta Oxidation (C20:5->C18:4), Peroxisomal (FAOXC205C184x)
   Nicotinamide Adenine Dinucleotide + Coenzyme A + Water + 2,5,8,11,14-Eicosapentaenoyl Coenzyme A → Proton + Nicotinamide Adenine Dinucleotide - Reduced + Acetyl Coenzyme A + 3,6,9,12-Octadecatetraenoyl Coenzyme A  (peroxisome)
   Genes: EHHADH and HSD17B4 and ACAA1
   Evidence: PMID 20064629
   Note: peroxisomal beta oxidation reaction

506. Isomerization (C18:4), Peroxisomal (FAOXC184x)
   3,6,9,12-Octadecatetraenoyl Coenzyme A → 2,6,9,12-Octadecatetraenoyl Coenzyme A  (peroxisome)
   Genes: EHHADH or ECI2
   Evidence: PMID 2303409, 10419495
   Note: delta3-cis->delta 2-trans isomerase

507. Fatty Acid Beta Oxidation (C18:4->C16:3), Peroxisomal (FAOXC184C163x)
   Nicotinamide Adenine Dinucleotide + Coenzyme A + Water + 2,6,9,12-Octadecatetraenoyl Coenzyme A → Proton + Nicotinamide Adenine Dinucleotide - Reduced + Acetyl Coenzyme A + 4,7,10-Hexadecatrienoyl Coenzyme A  (peroxisome)
   Genes: EHHADH and HSD17B4 and ACAA1
   Evidence: PMID 20064629
   Note: peroxisomal beta oxidation reaction

508. Fatty Acid Beta Oxidation (C16:3->C16:4), Peroxisomal (FAOXC163C164x)
   Oxygen + 4,7,10-Hexadecatrienoyl Coenzyme A → Hydrogen Peroxide + 2,4,7,10-Hexadecatetraenoyl Coenzyme A  (peroxisome)
   Genes: ACOX1
   Evidence: PMID 18536048, 17458872
   Note: peroxisomal acyl coA oxidase reaction.

509. Fatty Acid Beta Oxidation (C16:4->C16:3), Peroxisomal (FAOXC164C163x)
   Proton + Nicotinamide Adenine Dinucleotide Phosphate - Reduced + 2,4,7,10-Hexadecatetraenoyl Coenzyme A → Nicotinamide Adenine Dinucleotide Phosphate + 3,7,10-Hexadecatrienoyl Coenzyme A  (peroxisome)
   Genes: DECR2
   Evidence: PMID 11514237
   Note: 2,4-dienoyl coA reductase

510. Isomerization (C16:3), Peroxisomal (FAOXC163x)
   3,7,10-Hexadecatrienoyl Coenzyme A → 2,7,10-Hexadecatrienoyl Coenzyme A  (peroxisome)
   Genes: EHHADH or ECI2
   Evidence: PMID 2303409, 10419495
   Note: delta3-cis->delta 2-trans isomerase

511. Fatty Acid Beta Oxidation (C16:3->C14:2), Peroxisomal (FAOXC163C142x)
   Nicotinamide Adenine Dinucleotide + Coenzyme A + Water + 2,7,10-Hexadecatrienoyl Coenzyme A → Proton + Nicotinamide Adenine Dinucleotide - Reduced + Acetyl Coenzyme A + 5,8-Tetradecadienoyl Coenzyme A  (peroxisome)
   Genes: EHHADH and HSD17B4 and ACAA1
   Evidence: PMID 20558530
   Note: peroxisomal beta oxidation reaction

512. Fatty Acid Beta Oxidation (C14:2->C12:2), Peroxisomal (FAOXC142C122x)
   Nicotinamide Adenine Dinucleotide + Coenzyme A + Oxygen + Water + 5,8-Tetradecadienoyl Coenzyme A → Proton + Nicotinamide Adenine Dinucleotide - Reduced + Acetyl Coenzyme A + Hydrogen Peroxide + 3,6-Dodecadienoyl Coenzyme A  (peroxisome)
   Genes: ACOX1 and EHHADH and HSD17B4 and ACAA1
   Evidence: PMID 20558530
   Note: peroxisomal beta oxidation reaction

513. Isomerization (C12:2), Peroxisomal (FAOXC122x)
   3,6-Dodecadienoyl Coenzyme A → 2,6-Dodecadienoyl Coenzyme A  (peroxisome)
   Genes: EHHADH or ECI2
   Evidence: PMID 2303409, 10419495
   Note: delta3-cis->delta 2-trans isomerase

514. Fatty Acid Beta Oxidation (C12:2->C10:1), Peroxisomal (FOAXC122C101x)
   Nicotinamide Adenine Dinucleotide + Coenzyme A + Water + 2,6-Dodecadienoyl Coenzyme A → Proton + Nicotinamide Adenine Dinucleotide - Reduced + Acetyl Coenzyme A + 4-Decenoyl Coenzyme A  (peroxisome)
   Genes: EHHADH and HSD17B4 and ACAA1
   Evidence: PMID 20558530
   Note: peroxisomal beta oxidation

515. Beta Oxidation of Long Chain Fatty Acid (FAOXC246226x), EC 4.2.1.74
   Nicotinamide Adenine Dinucleotide + Coenzyme A + Oxygen + Water + Tetracosa-6,9,12,15,18,21-All-Cis-Hexaenoyl Coenzyme A → Proton + Nicotinamide Adenine Dinucleotide - Reduced + Acetyl Coenzyme A + Hydrogen Peroxide + Cervonyl Coenzyme A  (peroxisome)
   Genes: (HSD17B4 and ACAA1 and ACOX1) or (ACOX1 and HSD17B4 and ACAA1) or (ACAA1 and ACOX1 and EHHADH) or (ACOX1 and ACAA1 and EHHADH)
   Note: peroxisomal (very long chain FA) - - in peroxisome, no fad, 1ste set of beta-ox is by acyl-coa oxidase (passes electrons directly to o2 -> h2o2) c24:6 -> c22:6 4 step FAO lumped also includes EC 1.1.1.35, 1.1.1.211, 1.3.3.6, 4.2.1.17, 4.2.1.74 NJ

516. Beta Oxidation of Long Chain Fatty Acid (FAOXC226205x), EC 4.2.1.74
   Nicotinamide Adenine Dinucleotide + Coenzyme A + Water + Cervonyl Coenzyme A → Proton + Nicotinamide Adenine Dinucleotide - Reduced + Acetyl Coenzyme A + Eicosa-5,8,11,14,17-All-Cis-Pentaenoyl Coenzyme A  (peroxisome)
   Genes: (HSD17B4 and ACAA1 and ACOX1) or (ACOX1 and HSD17B4 and ACAA1) or (ACAA1 and ACOX1 and EHHADH) or (ACOX1 and ACAA1 and EHHADH)
   Note: _1 round of beta-oxidation, loses degree of desat, so no fad - in peroxisome, no fad, 1ste set of beta-ox is by acyl-coa oxidase (passes electrons directly to o2 -> h2o2) peroxisomal (very long chain FA) c22:6,n-3 -> c20:5, n-3 4 step FAO lumped also includes EC 1.1.1.35, 1.1.1.211, 1.3.3.6, 4.2.1.17, 4.2.1.74 NJ

517. Beta Oxidation of Long Chain Fatty Acid (FAOXC260240x), EC 4.2.1.74
   Nicotinamide Adenine Dinucleotide + Coenzyme A + Oxygen + Water + Hexacosanoyl Coenzyme A → Proton + Nicotinamide Adenine Dinucleotide - Reduced + Acetyl Coenzyme A + Tetracosanoyl Coenzyme A + Hydrogen Peroxide  (peroxisome)
   Genes: (HSD17B4 and ACAA1 and ACOX1) or (ACOX1 and ACAA1 and EHHADH) or (ACOX1 and HSD17B4 and ACAA1) or (ACAA1 and ACOX1 and EHHADH)
   Note: peroxisomal (very long chain FA) - in peroxisome, no fad, 1ste set of beta-ox is by acyl-coa oxidase (passes electrons directly to o2 -> h2o2) c26:0 -> c24:0 4 step FAO lumped also includes EC 1.1.1.35, 1.1.1.211, 1.3.3.6, 4.2.1.17, 4.2.1.74 -> into pmtcoa NJ

518. Beta Oxidation of Long Chain Fatty Acid (FAOXC240200x), EC 4.2.1.74
   2 Nicotinamide Adenine Dinucleotide + 2 Coenzyme A + Tetracosanoyl Coenzyme A + 2 Oxygen + 2 Water → 2 Proton + 2 Nicotinamide Adenine Dinucleotide - Reduced + 2 Acetyl Coenzyme A + 2 Hydrogen Peroxide + Arachidoyl Coenzyme A  (peroxisome)
   Genes: (ACOX1 and HSD17B4 and ACAA1) or (ACAA1 and ACOX1 and EHHADH) or (ACOX1 and ACAA1 and EHHADH) or (HSD17B4 and ACAA1 and ACOX1)
   Note: peroxisomal (very long chain FA) - in peroxisome, no fad, 1ste set of beta-ox is by acyl-coa oxidase (passes electrons directly to o2 -> h2o2) c24:0 -> c20:0 4 step FAO lumped for 2 rounds  also includes EC 1.1.1.35, 1.1.1.211, 1.3.3.6, 4.2.1.17, 4.2.1.74 NJ

519. Beta Oxidation of Long Chain Fatty Acid (FAOXC200180x), EC 4.2.1.74
   Nicotinamide Adenine Dinucleotide + Coenzyme A + Oxygen + Water + Arachidoyl Coenzyme A → Proton + Nicotinamide Adenine Dinucleotide - Reduced + Acetyl Coenzyme A + Hydrogen Peroxide + Stearoyl Coenzyme A (N-C18:0 Coenzyme A)  (peroxisome)
   Genes: (HSD17B4 and ACAA1 and ACOX1) or (ACOX1 and ACAA1 and EHHADH) or (ACOX1 and HSD17B4 and ACAA1) or (ACAA1 and ACOX1 and EHHADH)
   Note: peroxisomal (very long chain FA) - in peroxisome, no fad, 1ste set of beta-ox is by acyl-coa oxidase (passes electrons directly to o2 -> h2o2) c20:0 -> c18:0 4 step FAO lumped also includes EC 1.1.1.35, 1.1.1.211, 1.3.3.6, 4.2.1.17, 4.2.1.74 NJ

520. Beta Oxidation of Long Chain Fatty Acid (FAOXC180x), EC 2.3.1.16
   Nicotinamide Adenine Dinucleotide + Coenzyme A + Oxygen + Water + Stearoyl Coenzyme A (N-C18:0 Coenzyme A) → Proton + Nicotinamide Adenine Dinucleotide - Reduced + Acetyl Coenzyme A + Palmitoyl Coenzyme A (N-C16:0 Coenzyme A) + Hydrogen Peroxide  (peroxisome)
   Genes: (ACOX1 and HSD17B4 and ACAA1) or (ACOX1 and ACAA1 and EHHADH) or (ACAA1 and ACOX1 and EHHADH) or (HSD17B4 and ACAA1 and ACOX1)
   Note: - in peroxisome, no fad, 1ste set of beta-ox is by acyl-coa oxidase (passes electrons directly to o2 -> h2o2) NJ

521. Acyl Coenzyme A Oxidase (Hexadecanoyl Coenzyme A), Peroxisomal (ACOAO7p), EC 1.3.3.6
   Palmitoyl Coenzyme A (N-C16:0 Coenzyme A) + Oxygen → Hydrogen Peroxide + Trans-Hexadec-2-Enoyl Coenzyme A  (peroxisome)
   Genes: ACOX1 or ACOX1
   Evidence: PMID 7876265, 8159712

522. (S)-3-Hydroxyhexadecanoyl Coenzyme A Hydro-Lyase (r0717), EC 4.2.1.17
   Trans-Hexadec-2-Enoyl Coenzyme A + Water → 3S-Hydroxyhexadecanoyl Coenzyme A  (peroxisome)
   Genes: HADHA and EHHADH and ECHS1
   Evidence: PMID 8012501, 8188243

523. (S)-3-Hydroxyhexadecanoyl Coenzyme A:NAD+ Oxidoreductase (r0715), EC 1.1.1.35
   Nicotinamide Adenine Dinucleotide + 3S-Hydroxyhexadecanoyl Coenzyme A → Proton + Nicotinamide Adenine Dinucleotide - Reduced + 3-Oxopalmitoyl Coenzyme A  (peroxisome)
   Genes: HADHA and EHHADH and HADH
   Evidence: PMID 10231530, 10329704, 1550553, 1651711, 7150615, 8188243, 8687463, 9553139

524. Acetyl Coenzyme A Acyltransferase (Tetradecanoyl Coenzyme A), Peroxisomal (ACACT7p), EC 2.3.1.16
   Coenzyme A + 3-Oxopalmitoyl Coenzyme A → Acetyl Coenzyme A + Myristoyl Coenzyme A  (peroxisome)
   Genes: ACAA1
   Evidence: PMID 1679347

525. Acyl-CoA Oxidase (r1444), EC 3.5.4.15
   Myristoyl Coenzyme A + Oxygen → Hydrogen Peroxide + (2E)-Tetradecenoyl Coenzyme A  (peroxisome)
   Genes: ACOX3 or ACOX1
   Evidence: PMID 17603022, 6240978, 7876265

526. (S)-3-Hydroxytetradecanoyl Coenzyme A Hydro-Lyase (r0721), EC 4.2.1.17
   Water + (2E)-Tetradecenoyl Coenzyme A → (S)-3-Hydroxytetradecanoyl Coenzyme A  (peroxisome)
   Genes: HADHA and EHHADH and ECHS1
   Evidence: PMID 8012501, 8188243

527. (S)-3-Hydroxytetradecanoyl Coenzyme A:NAD+ Oxidoreductase (r0719), EC 1.1.1.35
   Nicotinamide Adenine Dinucleotide + (S)-3-Hydroxytetradecanoyl Coenzyme A → Proton + Nicotinamide Adenine Dinucleotide - Reduced + 3-Oxotetradecanoyl Coenzyme A  (peroxisome)
   Genes: HADHA and EHHADH and HADH
   Evidence: PMID 10231530, 10329704, 1550553, 1651711, 7150615, 8188243, 8687463, 9553139

528. Acetyl Coenzyme A C-Acetyltransferase (Dodecanoyl), Peroxisomal (ACACT6p), EC 2.3.1.16
   Coenzyme A + 3-Oxotetradecanoyl Coenzyme A → Acetyl Coenzyme A + Lauroyl Coenzyme A  (peroxisome)
   Genes: ACAA1
   Evidence: PMID 1679347

529. Acyl-CoA Oxidase (r1443), EC 3.5.4.15
   Lauroyl Coenzyme A + Oxygen → Hydrogen Peroxide + Trans-Dodec-2-Enoyl Coenzyme A  (peroxisome)
   Genes: ACOX3 or ACOX1
   Evidence: PMID 17603022, 6240978, 7876265

530. (S)-3-Hydroxydodecanoyl Coenzyme A Hydro-Lyase (r0661), EC 4.2.1.17
   Water + Trans-Dodec-2-Enoyl Coenzyme A → (S)-3-Hydroxydodecanoyl Coenzyme A  (peroxisome)
   Genes: HADHA and EHHADH and ECHS1
   Evidence: PMID 8012501, 8188243

531. (S)-3-Hydroxydodecanoyl Coenzyme A:NAD+ Oxidoreductase (r0723), EC 1.1.1.35
   Nicotinamide Adenine Dinucleotide + (S)-3-Hydroxydodecanoyl Coenzyme A → Proton + Nicotinamide Adenine Dinucleotide - Reduced + 3-Oxododecanoyl Coenzyme A  (peroxisome)
   Genes: HADHA and EHHADH and HADH
   Evidence: PMID 10231530, 10329704, 1550553, 1651711, 7150615, 8188243, 8687463, 9553139

532. Acetyl Coenzyme A C-Acyltransferase (Decanoyl Coenzyme A), Peroxisomal (ACACT5p), EC 2.3.1.16
   Coenzyme A + 3-Oxododecanoyl Coenzyme A → Acetyl Coenzyme A + Decanoyl Coenzyme A (N-C10:0 Coenzyme A)  (peroxisome)
   Genes: ACAA1
   Evidence: PMID 1679347

533. Acyl-CoA Oxidase (r1445), EC 2.4.1.25
   Decanoyl Coenzyme A (N-C10:0 Coenzyme A) + Oxygen → Hydrogen Peroxide + Trans-Dec-2-Enoyl Coenzyme A  (peroxisome)
   Genes: ACOX3 or ACOX1
   Evidence: PMID 17603022, 6240978, 7876265

534. Fatty Acid Beta Oxidation (C10->C8), Peroxisomal (FAOXC10C8x)
   Nicotinamide Adenine Dinucleotide + Coenzyme A + Decanoyl Coenzyme A (N-C10:0 Coenzyme A) + Oxygen + Water → Proton + Nicotinamide Adenine Dinucleotide - Reduced + Acetyl Coenzyme A + Octanoyl Coenzyme A (N-C8:0 Coenzyme A) + Hydrogen Peroxide  (peroxisome)
   Genes: ACOX1 and EHHADH and HSD17B4 and ACAA1
   Evidence: PMID 11411544
   Note: CPT1,CACT and CPT2 in mitochondria then tranports it to mitochondrial matrix where it is further oxidized.

535. Fatty Acid Beta Xoidation (C12:1->C10), Peroxisomal (FAOXC121C10x)
   Nicotinamide Adenine Dinucleotide + Coenzyme A + Water + Trans-Dodec-2-Enoyl Coenzyme A → Proton + Nicotinamide Adenine Dinucleotide - Reduced + Acetyl Coenzyme A + Decanoyl Coenzyme A (N-C10:0 Coenzyme A)  (peroxisome)
   Genes: EHHADH and HSD17B4 and ACAA1
   Evidence: PMID 10709653, 11296696, 11330072, 16766224

536. Fatty Acid Beta Oxidation (C12->C10), Peroxisomal (FAOXC12C10x)
   Nicotinamide Adenine Dinucleotide + Coenzyme A + Lauroyl Coenzyme A + Oxygen + Water → Proton + Nicotinamide Adenine Dinucleotide - Reduced + Acetyl Coenzyme A + Decanoyl Coenzyme A (N-C10:0 Coenzyme A) + Hydrogen Peroxide  (peroxisome)
   Genes: ACOX1 and EHHADH and HSD17B4 and ACAA1
   Evidence: PMID 11411544
   Note: after this stage,the activated fatty acid is transported to mitochondria,carnitine helps in the export.

537. Fatty Acid Beta Oxidation (C14->C12), Peroxisomal (FAOXC14C12x)
   Nicotinamide Adenine Dinucleotide + Coenzyme A + Myristoyl Coenzyme A + Oxygen + Water → Proton + Nicotinamide Adenine Dinucleotide - Reduced + Acetyl Coenzyme A + Lauroyl Coenzyme A + Hydrogen Peroxide  (peroxisome)
   Genes: ACOX1 and EHHADH and HSD17B4 and ACAA1
   Evidence: PMID 11411544
   Note: the peroxosomal enzymes i.e acyl coA oxidases are specific for C6 or C4 acyl coA.

538. Beta Oxidation of Long Chain Fatty Acid (FAOXC16080x), EC 4.2.1.74
   4 Nicotinamide Adenine Dinucleotide + 4 Coenzyme A + Palmitoyl Coenzyme A (N-C16:0 Coenzyme A) + 4 Oxygen + 4 Water → 4 Proton + 4 Nicotinamide Adenine Dinucleotide - Reduced + 4 Acetyl Coenzyme A + Octanoyl Coenzyme A (N-C8:0 Coenzyme A) + 4 Hydrogen Peroxide  (peroxisome)
   Genes: (ACOX1 and HSD17B4 and ACAA1) or (ACOX1 and ACAA1 and EHHADH) or (ACAA1 and ACOX1 and EHHADH) or (HSD17B4 and ACAA1 and ACOX1)
   Note: _4 rounds of beta ox - in peroxisome, no fad, 1ste set of beta-ox is by acyl-coa oxidase (passes electrons directly to o2 -> h2o2) c16:0 -> c8:0, 4 step FAO lumped for 2 rounds  also includes EC 1.1.1.35, 1.1.1.211, 1.3.3.6, 4.2.1.17, 4.2.1.74 NJ

539. Peroxisomal Acyl Coenzyme A Thioesterase (PTE2x), EC 3.1.2.2, 3.1.2.22
   Palmitoyl Coenzyme A (N-C16:0 Coenzyme A) + Water → Proton + Coenzyme A + Hexadecanoate (N-C16:0)  (peroxisome)
   Genes: ACOT2 or ACOT8 or ACOT8 or ACOT8 or ACOT4
   Evidence: PMID 10092594

540. Palmitoyl Coenzyme A:L-Carnitine O-Palmitoyltransferase (r0437), EC 2.3.1.21
   Palmitoyl Coenzyme A (N-C16:0 Coenzyme A) + L-Carnitine ⇌ Coenzyme A + L-Palmitoylcarnitine  (peroxisome)
   Genes: CPT1A and CPT2
   Evidence: PMID 1735445, 1988962, 2355017, 6361812, 7892212

541. Fatty Acid Beta Oxidation (C16->C14), Peroxisomal (FAOXC16C14x)
   Nicotinamide Adenine Dinucleotide + Coenzyme A + Palmitoyl Coenzyme A (N-C16:0 Coenzyme A) + Oxygen + Water → Proton + Nicotinamide Adenine Dinucleotide - Reduced + Acetyl Coenzyme A + Myristoyl Coenzyme A + Hydrogen Peroxide  (peroxisome)
   Genes: ACOX1 and EHHADH and HSD17B4 and ACAA1
   Evidence: PMID 11411544, 7876265
   Note: sequential beta oxidation of palmitoyl coA upto the stage of either hexanoyl coA or butanoyl coA.

542. Acyl Coenzyme A Oxidase (HMR_3074), EC 1.3.3.6
   Oxygen + Stearoyl Coenzyme A (N-C18:0 Coenzyme A) → Hydrogen Peroxide + (2E)-Octadecenoyl Coenzyme A  (peroxisome)
   Genes: ACOX3 or ACOX1

543. Enoyl Coenzyme A Hydratase (HMR_3075), EC 4.2.1.17
   Water + (2E)-Octadecenoyl Coenzyme A → 3-Hydroxyoctadecanoyl Coenzyme A  (peroxisome)
   Genes: EHHADH

544. 3-Hydroxyacyl Coenzyme A Dehydrogenase (HMR_3076), EC 1.1.1.35, 1.1.1.211
   Nicotinamide Adenine Dinucleotide + 3-Hydroxyoctadecanoyl Coenzyme A → Proton + Nicotinamide Adenine Dinucleotide - Reduced + 3-Oxooctadecanoyl Coenzyme A  (peroxisome)
   Genes: EHHADH or HSD17B4

545. Acetyl Coenzyme A Acyltransferase (Hexadecanoyl Coenzyme A), Peroxisomal (ACACT8p), EC 2.3.1.16
   Coenzyme A + 3-Oxooctadecanoyl Coenzyme A → Acetyl Coenzyme A + Palmitoyl Coenzyme A (N-C16:0 Coenzyme A)  (peroxisome)
   Genes: ACAA1
   Evidence: PMID 1679347

546. Acyl Coenzyme A Oxidase (HMR_3070), EC 1.3.3.6
   Oxygen + Arachidoyl Coenzyme A → Hydrogen Peroxide + (2E)-Eicosenoyl Coenzyme A  (peroxisome)
   Genes: ACOX3 or ACOX1

547. Enoyl Coenzyme A Hydratase (HMR_3071), EC 4.2.1.17
   Water + (2E)-Eicosenoyl Coenzyme A → 3-Hydroxyeicosanoyl Coenzyme A  (peroxisome)
   Genes: EHHADH

548. 3-Hydroxyacyl Coenzyme A Dehydrogenase (HMR_3072), EC 1.1.1.35, 1.1.1.211
   Nicotinamide Adenine Dinucleotide + 3-Hydroxyeicosanoyl Coenzyme A → Proton + Nicotinamide Adenine Dinucleotide - Reduced + 3-Oxoeicosanoyl Coenzyme A  (peroxisome)
   Genes: EHHADH or HSD17B4

549. Acetyl Coenzyme A C-Acyltransferase (HMR_3073), EC 2.3.1.16
   Coenzyme A + 3-Oxoeicosanoyl Coenzyme A → Acetyl Coenzyme A + Stearoyl Coenzyme A (N-C18:0 Coenzyme A)  (peroxisome)
   Genes: ACAA1 or MYO5B

550. Fatty Acid Beta Oxidation (C24->C22), Peroxisomal (FAOXC24C22x)
   Nicotinamide Adenine Dinucleotide + Coenzyme A + Tetracosanoyl Coenzyme A + Oxygen + Water → Proton + Nicotinamide Adenine Dinucleotide - Reduced + Acetyl Coenzyme A + Hydrogen Peroxide + Docosanoyl Coenzyme A  (peroxisome)
   Genes: ACOX1 and EHHADH and HSD17B4 and ACAA1
   Note: one cycle of beta oxidation.this occurs in peroxisomes.the peroxisomal multifunctional enzyme acts as a catalyst for the formation of ketoacyl intermediates.

551. Fatty Acid Beta Oxidation (C22->C20), Peroxisomal (FAOXC22C20x)
   Nicotinamide Adenine Dinucleotide + Coenzyme A + Oxygen + Water + Docosanoyl Coenzyme A → Proton + Nicotinamide Adenine Dinucleotide - Reduced + Acetyl Coenzyme A + Hydrogen Peroxide + Arachidoyl Coenzyme A  (peroxisome)
   Genes: ACOX1 and EHHADH and HSD17B4 and ACAA1
   Evidence: PMID 11124748
   Note: one cycle of peroxisomal beta oxidation

552. Acyl Coenzyme A Oxidase (HMR_3066), EC 1.3.3.6
   Oxygen + Docosanoyl Coenzyme A → Hydrogen Peroxide + (2E)-Docosenoyl Coenzyme A  (peroxisome)
   Genes: ACOX3 or ACOX1

553. Enoyl Coenzyme A Hydratase (HMR_3067), EC 4.2.1.17
   Water + (2E)-Docosenoyl Coenzyme A → 3-Hydroxydocosanoyl Coenzyme A  (peroxisome)
   Genes: EHHADH

554. 3-Hydroxyacyl Coenzyme A Dehydrogenase (HMR_3068), EC 1.1.1.35, 1.1.1.211
   Nicotinamide Adenine Dinucleotide + 3-Hydroxydocosanoyl Coenzyme A → Proton + Nicotinamide Adenine Dinucleotide - Reduced + 3-Oxodocosanoyl Coenzyme A  (peroxisome)
   Genes: EHHADH or HSD17B4

555. Acetyl Coenzyme A C-Acyltransferase (HMR_3069), EC 2.3.1.16
   Coenzyme A + 3-Oxodocosanoyl Coenzyme A → Acetyl Coenzyme A + Arachidoyl Coenzyme A  (peroxisome)
   Genes: ACAA1 or MYO5B

556. Acyl Coenzyme A Oxidase (HMR_3062), EC 1.3.3.6
   Tetracosanoyl Coenzyme A + Oxygen → Hydrogen Peroxide + (2E)-Tetracosenoyl Coenzyme A  (peroxisome)
   Genes: ACOX3 or ACOX1

557. Enoyl Coenzyme A Hydratase (HMR_3063), EC 4.2.1.17
   Water + (2E)-Tetracosenoyl Coenzyme A → 3-Hydroxytetracosanoyl Coenzyme A  (peroxisome)
   Genes: EHHADH

558. 3-Hydroxyacyl Coenzyme A Dehydrogenase (HMR_3064), EC 1.1.1.35, 1.1.1.211
   Nicotinamide Adenine Dinucleotide + 3-Hydroxytetracosanoyl Coenzyme A → Proton + Nicotinamide Adenine Dinucleotide - Reduced + 3-Oxotetracosanoyl Coenzyme A  (peroxisome)
   Genes: EHHADH or HSD17B4

559. Acetyl Coenzyme A C-Acyltransferase (HMR_3065), EC 2.3.1.16
   Coenzyme A + 3-Oxotetracosanoyl Coenzyme A → Acetyl Coenzyme A + Docosanoyl Coenzyme A  (peroxisome)
   Genes: ACAA1 or MYO5B

560. Formyl Coenzyme A Hydrolase (FCOAH), EC 3.1.2.10
   Water + Formyl Coenzyme A → Proton + Coenzyme A + Formate  (cytosol)
   Evidence: PMID 11341778, 11591435
   Note: Note - formcoa formula is uncharged - the correct is FACOAH2 w/ forcoa NJ

561. Formate Dehydrogenase (FDH), EC 1.2.1.2
   Nicotinamide Adenine Dinucleotide + Formate → Nicotinamide Adenine Dinucleotide - Reduced + Carbon Dioxide  (cytosol)
   Genes: ALDH1L1

562. Lecithin-Cholesterol Acyltransferase (LCAT1e), EC 2.3.1.43
   Cholesterol + Phosphatidylcholine → 1-Acyl-Sn-Glycero-3-Phosphocholine + Cholesterol Ester  (extracellular space)
   Genes: LCAT
   Evidence: PMID 11435418, 11966470

563. Lipase, Extracellular (LPS2e), EC 3.1.1.3
   Water + Diglyceride → Proton + Monoacylglycerol 2 + R Total  (extracellular space)
   Genes: LIPC
   Evidence: PMID 14630921
   Note: carbonyl and extra H accounted for in R group NJ

564. Lipase, Extracellular (LPS3e), EC 3.1.1.23
   Water + Monoacylglycerol 2 → Proton + R Total 2 Position + Glycerol  (extracellular space)
   Genes: LIPC
   Evidence: PMID 14630921

565. Palmitoyl Coenzyme A Hydrolase (r0308), EC 3.1.2.22
   Proton + Coenzyme A + Arachidonate → Water + Arachidonoyl Coenzyme A  (peroxisome)
   Genes: ACOT7 or ACOT2 or PPT1 or ACOT4 or ACOT1 or PPT2
   Evidence: PMID 10092594, 6151837

566. Palmitate:Coa Ligase (AMP-Forming) (r0311), EC 6.2.1.3
   Adenosine Triphosphate + Coenzyme A + Hexadecanoate (N-C16:0) → Adenosine Monophosphate + Diphosphate + Palmitoyl Coenzyme A (N-C16:0 Coenzyme A)  (endoplasmic reticulum)
   Genes: ACSL4 or ACSL3 or ACSBG2 or SLC27A2 or ACSL1 or ACSL6 or ACSL5
   Evidence: PMID 8584017

567. Palmitoyl Coenzyme A:L-Carnitine O-Palmitoyltransferase (r0434), EC 2.3.1.21
   L-Carnitine + Palmitoyl Coenzyme A (N-C16:0 Coenzyme A) ⇌ Coenzyme A + L-Palmitoylcarnitine  (endoplasmic reticulum)
   Genes: CPT1A and CPT2
   Evidence: PMID 1735445, 1988962, 2355017, 6361812, 7892212

568. Palmitoyl Coenzyme A:L-Carnitine O-Palmitoyltransferase (r0433), EC 2.3.1.21
   Coenzyme A + Malonyl-Carnitin → Proton + L-Carnitine + Malonyl Coenzyme A  (peroxisome)
   Genes: CPT1A and CPT2
   Evidence: PMID 1735445, 1988962, 2355017, 6361812, 7892212

569. Carnitine Dimethyl Nonanoyl Transferase, Revsible, Peroxisomal (CSNAT2x), EC 2.3.1.7
   L-Carnitine + 4,8 Dimethylnonanoyl Coenzyme A ⇌ Coenzyme A + 4,8-Dimethylnonanoyl Carnitine  (peroxisome)
   Genes: CROT or CRAT
   Evidence: PMID 15464416, 7829107

570. Carnitine O-Aceyltransferase, Peroxisomal (CSNAT3x), EC 2.3.1.7
   L-Carnitine + Propanoyl Coenzyme A ⇌ Coenzyme A + O-Propanoylcarnitine  (peroxisome)
   Genes: CRAT
   Evidence: PMID 7654220, 7829107

571. Transport into the Cytosol from Peroxisome (Carnitine) (PCRNtc)
   O-Propanoylcarnitine [peroxisome] → O-Propanoylcarnitine [cytosol]
   Evidence: PMID 7654220

572. Transport into the Mitochondria from Cytosol (Carnitine) (PCRNtm)
   O-Propanoylcarnitine [cytosol] ⇌ O-Propanoylcarnitine [mitochondrion]
   Genes: SLC25A20
   Evidence: PMID 7654220

573. Production of Propionylcarnitine (C30CPT1)
   Propanoyl Coenzyme A + L-Carnitine ⇌ Coenzyme A + O-Propanoylcarnitine  (cytosol)
   Genes: CPT1A or CPT1B or CPT1C
   Evidence: PMID 20056909

574. Palmitoyl Coenzyme A:L-Carnitine O-Palmitoyltransferase (r0440), EC 2.3.1.21
   L-Carnitine + Linoleic Coenzyme A → Coenzyme A + Linoleyl Carnitine  (peroxisome)
   Genes: CPT1A and CPT2
   Evidence: PMID 1735445, 1988962, 2355017, 6361812, 7892212

575. Production of Adipoyl Carnitine (ADPCOACROT)
   L-Carnitine + Adipoyl Coenzyme A ⇌ Coenzyme A + Adipoyl Carnitine  (peroxisome)
   Genes: CROT
   Evidence: PMID 15060085, 20560540
   Note: alternatively peroxisomal carnitine O-octanoyltransferase may convert adipoyl coa into adipoyl carnitine and excreted out. Thioesterases and CRAT/CROT show same substrate specificty and similar Vmax and Km values, however author suggested there is no competition as they are expressed differentially in different tissues.

576. Transport of Adipoyl Carnitine into Cytosol (C6DCCACT)
   Adipoyl Carnitine [peroxisome] ⇌ Adipoyl Carnitine [cytosol]
   Genes: SLC25A20
   Note: acyl carnitines transported by CACT.

577. Production of Adipoylcarnitine (C6DCc)
   L-Carnitine + Adipoyl Coenzyme A ⇌ Coenzyme A + Adipoyl Carnitine  (cytosol)
   Genes: CPT1A or CPT1B or CPT1C

578. Transport of Adipoyl Carnitine into the Extra Cellular Fluid (C6DCe)
   Adipoyl Carnitine [cytosol] → Adipoyl Carnitine [extracellular space]
   Note: elevated in HMG coA lyase deficiency

579. Production of Dodecanedioyl Carnitine (FAOXC12DCx)
   L-Carnitine + Dodecanedioyl Coenzyme A ⇌ Coenzyme A + Dodecanedioyl Carnitine  (peroxisome)
   Genes: CROT
   Evidence: PMID 15060085, 20560540
   Note: alternatively peroxisomal carnitine O-octanoyltransferase may convert adipoyl coa into adipoyl carnitine and excreted out. Thioesterases and CRAT/CROT show same substrate specificty and similar Vmax and Km values, however author suggested there is no competition as they are expressed differentially in different tissues.

580. Transport of Dodecanedioyl Carnitine into Cytosol (FAOXC12DCTc)
   Dodecanedioyl Carnitine [peroxisome] ⇌ Dodecanedioyl Carnitine [cytosol]
   Genes: SLC25A20
   Note: acyl carnitines transported by CACT.

581. Excretion of Dodecanedioyl Carnitine (C12DCe)
   Dodecanedioyl Carnitine [cytosol] → Dodecanedioyl Carnitine [extracellular space]
   Note: elevated in urine in C-12 dicarboxylic aciduria

582. Formation of Dodecanedioyl Carnitine (FAOXC12DCc)
   L-Carnitine + Dodecanedioyl Coenzyme A ⇌ Coenzyme A + Dodecanedioyl Carnitine  (cytosol)
   Genes: CPT1A or CPT1B or CPT1C
   Note: elevated in urine in C-12 dicarboxylic aciduria

583. Production of Sebacoyl Carnitine (SEBCOACROT)
   L-Carnitine + Sebacoyl Coenzyme A ⇌ Coenzyme A + Sebacoyl Carnitine  (peroxisome)
   Genes: CROT
   Evidence: PMID 15060085, 20560540
   Note: alternatively peroxisomal carnitine O-octanoyltransferase may convert adipoyl coa into adipoyl carnitine and excreted out. Thioesterases and CRAT/CROT show same substrate specificty and similar Vmax and Km values, however author suggested there is no competition as they are expressed differentially in different tissues.